Glycerolipid metabolism in Streptomyces albus J1074
Subsystem of Salb-GEM, a genome-scale metabolic model of Streptomyces albus J1074. It holds 3 reactions and 8 genes.
The model file names no subsystems; reactions are grouped by the subsystem or pathway that their identifiers have in BiGG, VMH, KEGG or MetaCyc, so a group may be only a fragment of its pathway.

reaction | equation | compartment | EC | gene rule | PMID
alcohol dehydrogenase (glycerol, NADP) | D-Glyceraldehyde + H+ + Nicotinamide adenine dinucleotide phosphate - reduced → Glycerol + Nicotinamide adenine dinucleotide phosphate | cytoplasm | 1.1.1.2, 1.1.1.21, 1.1.1.372 | XNR_4034 | -
sn-glycerol-3-phosphate phosphohydrolase | Glycerol 3-phosphate + H2O ⇌ Glycerol + Phosphate | cytoplasm | 3.1.3.21 | XNR_5036 | -
D-Glyceraldehyde dehydrogenase | D-Glyceraldehyde + H2O + Nicotinamide adenine dinucleotide → (R)-Glycerate + 2 H+ + Nicotinamide adenine dinucleotide - reduced | cytoplasm | 1.2.1.3 | XNR_1166 or XNR_1178 or XNR_3418 or XNR_3881 or XNR_4007 or XNR_5220 | -